DTTP biosynthesis in Symbiobacterium thermophilum (strain DSM 24528 / JCM 14929 / IAM 14863 / T)

Class: Pyrimidine metabolism

Member: Thymidylate synthase, gene thyA (STH3117), UniProt Q67JQ1, EC 2.1.1.45
  dUMP + (6R)-5,10-methylene-5,6,7,8-tetrahydrofolate = 7,8-dihydrofolate + dTMP [RHEA:12104]
  Location: Cytoplasm
  Function: Catalyzes the reductive methylation of 2'-deoxyuridine-5'-monophosphate (dUMP) to 2'-deoxythymidine-5'-monophosphate (dTMP) while utilizing 5,10-methylenetetrahydrofolate (mTHF) as the methyl donor and reductant in the reaction, yielding dihydrofolate (DHF) as a by-product. This enzymatic reaction provides an intracellular de novo source of dTMP, an essential precursor for DNA biosynthesis.
  Evidence for the pathway: by sequence model
